lamp2 (ZFIN:ZDB-GENE-030729-9)
GO-CAM causal activity model. Organism: Danio rerio.

Annotated activities:
- lamp2 acts causally upstream of or within macroautophagy [PMID 31228518]